Organism: Yersinia pseudotuberculosis serotype O:1b (strain IP 31758)

Member: Bifunctional protein FolD, gene folD (YpsIP31758_3012), UniProt A7FL44, EC 1.5.1.5, 3.5.4.9
  (6R)-5,10-methylene-5,6,7,8-tetrahydrofolate + NADP(+) = (6R)-5,10-methenyltetrahydrofolate + NADPH [RHEA:22812]
  (6R)-5,10-methenyltetrahydrofolate + H2O = (6R)-10-formyltetrahydrofolate + H(+) [RHEA:23700]
  Function: Catalyzes the oxidation of 5,10-methylenetetrahydrofolate to 5,10-methenyltetrahydrofolate and then the hydrolysis of 5,10-methenyltetrahydrofolate to 10-formyltetrahydrofolate.
  Evidence for the pathway: by sequence model
Member: Serine hydroxymethyltransferase, gene glyA (YpsIP31758_1158), UniProt A7FFW1, EC 2.1.2.1
  (6R)-5,10-methylene-5,6,7,8-tetrahydrofolate + glycine + H2O = (6S)-5,6,7,8-tetrahydrofolate + L-serine [RHEA:15481]
  Cofactors: pyridoxal 5'-phosphate
  Location: Cytoplasm
  Function: Catalyzes the reversible interconversion of serine and glycine with tetrahydrofolate (THF) serving as the one-carbon carrier. This reaction serves as the major source of one-carbon groups required for the biosynthesis of purines, thymidylate, methionine, and other important biomolecules. Also exhibits THF-independent aldolase activity toward beta-hydroxyamino acids, producing glycine and aldehydes, via a retro-aldol mechanism.
  Evidence for the pathway: by sequence model

Pathway: tetrahydrofolate interconversion (one-carbon metabolism) in Yersinia pseudotuberculosis serotype O:1b (strain IP 31758).
